Organism: Homo sapiens
Source: PanglaoDB, cell type

Members (52):
- ADIPOQ, AGR2, ANGPT4, ATG16L1, CFD, CLCA1, CSF2, CTNNB1, DEFA1B, DEFA3, DEFA5, DEFA6, DLL1, DLL4, DMBT1, FABP4, GPX2, GUCA2A, GUCA2B, IL4R, ITLN1, KCNN4, KLF15, LGALS2, LGR4, LYZ, MMP7, MPTX1, MUC2, NOD2, P17897, P35230, PLA2G2A, PNLIPRP2, PRSS1, Q3L180, Q45VN2, Q5G865, Q5G866, Q64016, Q8C1N8, Q8C1P2, RAP1A, REG3G, RETNLB, RIPK2, SPINK4, TLR5, TLR9, TM4SF20
- WNT3, WNT9B

Category: Paneth cells